UDP-N-acetylmuramate---L-alanyl-gamma-D-glutamyl-meso-2,6-diaminoheptanedioate ligase
EC 6.3.2.45
Class: Ligases > Forming carbon-nitrogen bonds > Acid-D-amino-acid ligases (peptide synthases)
Systematic name: UDP-N-acetylmuramate:L-alanyl-gamma-D-glutamyl-meso-2,6-diaminoheptanedioate ligase2015
Also called: murein peptide ligase; Mpl; yjfG (gene name); UDP-MurNAc:L-Ala-gamma-D-Glu-meso-A2pm ligase; UDP-N-acetylmuramate:L-alanyl-gamma-D-glutamyl-meso-diaminopimelate ligase

Reaction
  ATP + UDP-N-acetyl-alpha-D-muramate + L-alanyl-gamma-D-glutamyl-meso-2,6-diaminoheptanedioate = ADP + phosphate + UDP-N-acetylmuramoyl-L-alanyl-gamma-D-glutamyl-meso-2,6-diaminoheptanedioate

Reactions in KEGG
  ATP + UDP-N-acetylmuramate + L-Alanyl-gamma-D-glutamyl-meso-2,6-diaminoheptanedioate <=> ADP + Orthophosphate + UDP-N-acetylmuramoyl-L-alanyl-gamma-D-glutamyl-meso-2,6-diaminopimelate (R10901)

Substrates
  ATP; UDP-N-acetyl-alpha-D-muramate; L-alanyl-gamma-D-glutamyl-meso-2,6-diaminoheptanedioate

Products
  ADP; phosphate; UDP-N-acetylmuramoyl-L-alanyl-gamma-D-glutamyl-meso-2,6-diaminoheptanedioate

Comment
  The enzyme catalyses the reincorporation into peptidoglycan of the tripeptide L-alanyl-gamma-D-glutamyl-2,6-meso-diaminoheptanedioate released during the maturation and constant remodeling of this bacterial cell wall polymer that occur during cell growth and division. The enzyme can also use the tetrapeptide L-alanyl-gamma-D-glutamyl-meso-2,6-diaminoheptanedioyl-D-alanine or the pentapeptide L-alanyl-gamma-D-glutamyl-meso-2,6-diaminoheptanedioyl-D-alanyl-D-alanine in vivo and in vitro. Requires Mg2+.

Orthologs
  UDP-N-acetylmuramate: L-alanyl-gamma-D-glutamyl-meso-diaminopimelate ligase (mpl, K02558): E. coli mpl

History
  EC 6.3.2.45 created 2014

References
  Mengin-Lecreulx D et al. Identification of the mpl gene encoding UDP-N-acetylmuramate: L-alanyl-gamma-D-glutamyl-meso-diaminopimelate ligase in Escherichia coli and its role in recycling of cell wall peptidoglycan. J Bacteriol 178:5347-52 (1996) PMID:8808921
  Herve M et al. Biochemical characterization and physiological properties of Escherichia coli UDP-N-acetylmuramate:L-alanyl-gamma-D-glutamyl-meso-diaminopimelate ligase. J Bacteriol 189:3987-95 (2007) PMID:17384195
